Causal activity model. Organism: Mus musculus.

1. activity of Kdm8 [PMID 26334721]
   is causally upstream of or within step 2 (regulation of signal transduction by p53 class mediator) [PMID 26334721]
2. regulation of signal transduction by p53 class mediator
   occurs in: embryo [PMID 26334721]
3. activity of Kdm8 [PMID 26334721]
   is causally upstream of or within in utero embryonic development [PMID 26334721]
4. activity of Kdm8 [PMID 26334721]
   is causally upstream of or within step 5 (fibroblast proliferation) [PMID 26334721]
5. fibroblast proliferation
   occurs in: embryo [PMID 26334721]
6. chromatin binding, enabled by Kdm8 [PMID 26334721]
   input: Cdkn1a [PMID 26334721]
7. activity of Kdm8 [PMID 26334721]
   is causally upstream of or within step 8 (obsolete regulation of DNA-binding transcription factor activity) [PMID 26334721]
8. obsolete regulation of DNA-binding transcription factor activity
   primary input: Trp53 [PMID 26334721]
9. p53 binding, enabled by Kdm8 [PMID 26334721]

Gene products: Cdkn1a, Kdm8, Trp53

Model: Kdm8 (MGI:MGI:1924285)